Reaction class: C1a-C1a:C1z+*-*+C2c:*-*; C1a-C1a:C1z+*-*+C2c:*-*; C1a-C1a:C1z+*-*+C2c:*-*; C1x-C1b:C1z+*-*+C2b:C1x-C1b; C1x-C1b:C1z+*-*+C2b:C1x-C1b; C1x-C2b:C1y+*-*+C1b:C1z-C2c; C1y-C2b:C1x+C1z+*-*+*+C1b:C1z-C2c; C1y-C2c:C1z+*-*+C1a:C1x+C1z-C1b+C2b; C1y-C2c:C1z+*-*+C1a:C1x+C2y-C1b+C2b; C1z-C1z:C2y+*-*+O2x:C1a+C1a+C1y-C1a+C1a+C1y; C1z-C2b:C1a+C1y-*+*:C1x+C1y-C1b+C2c; C1z-C2b:C1a+C1y-*+*:C1x+C1z-C1b+C2c; C1z-C2c:C1a+C1y+*-*+*+C1a:C1x+C1z-C1b+C2b; C1z-C2c:C1x-*:C1a+C1a+C1x-C1a+C1a+C2b; C1z-C2c:C1x-*:C1a+C1x+C1y-C1a+C1b+C2b; C2x-C1b:*-*:C1x+C2y-C1b+C2b; C2y-C2b:C1z-*:C1y+C2x-C2c+C1b; O1a-O2x:*-C1z:C1y-C1y
KEGG reaction class RC02714 (atom-type changes at the reaction centre, the different atoms and the matched atoms)

## Substrate-product pairs
  (S)-2,3-Epoxysqualene / Glutinol

## Reactions
  (S)-2,3-Epoxysqualene <=> Glutinol (R09909)
